Regulon: SPO0590 regulon
Organism: Silicibacter pomeroyi DSS-3
Source: RegPrecise 3
Regulator type: Transcription factor
Regulation mode: repressor
Size: 9 genes in 2 operons
Method: comparative genomics reconstruction; positions are relative to the first gene's start codon
Biological process: Sugar utilization
Regulator family: LacI
Regulator locus tag: SPO0590
Regulog: SPO0590 - Rhodobacterales

Regulated operons:
Operon dctP-dctQ-dctM-hisD1-gno-sdh-usp-ldh
  Sites: GCGTGTAAGCGCTTGCATCG at -292 (score 5.6); AAATGTAAGCGCTTACATTG at -270 (score 6.9)
  dctP (SPO0591): C4-dicarboxylate ABC transporter, periplasmic component
  dctQ (SPO0592): C4-dicarboxylate ABC transporter, small permease component
  dctM (SPO0593): C4-dicarboxylate ABC transporter, large permease component
  hisD1 (SPO0594): putative histidinol dehydrogenase
  gno (SPO0595): Gluconate 5-dehydrogenase (EC 1.1.1.69)
  sdh (SPO0596): Sorbitol dehydrogenase (EC 1.1.1.14)
  usp (SPO0597): Universal stress family protein
  ldh (SPO0598): L-lactate dehydrogenase (EC 1.1.2.3)
Operon SPO0590
  Sites: CAATGTAAGCGCTTACATTT at -115 (score 6.9); CGATGCAAGCGCTTACACGC at -93 (score 5.6)
  SPO0590: Transcriptional regulator, LacI family
